nitenpyram
Oryctolagus cuniculus, Comparative Toxicogenomics Database, MeSH C464843

Interactions in context:
- ACOX1 protein affects the activity of nitenpyram (PMID 16153789)
